Sparteine
organism not stated, Comparative Toxicogenomics Database, MeSH D013034

Interactions in context:
- CYP2D6 protein affects the metabolism of Sparteine (PMID 11673748)
